Bottom-Up Approach to the Discovery of Clinically Relevant Biomarker Genes: The Case of Colorectal Cancer
Bottom-Up Approach to the Discovery of Clinically Relevant Biomarker Genes: The Case of Colorectal Cancer. Faddy Kamel, et al. Cancers (Basel). 2022 Jun;14(11):2654. PMC9179423, F3

A pathway involved in proteoglycans in cancer (colorectal cancer, Homo sapiens). Reprinted with permission from [].

Candidate Homo sapiens genes, from OCR of the figure and alias matching: MSD, ACF, CASP3, GRB2, BAS, BAD, APC, SMAD4, BAX, MSH2, POLK
